Enpp1: innate immunity interactions
Curated in InnateDB. Organism: Mus musculus.

- Sox2 physically associates with Enpp1 gene (physical association; Enpp1 DNA). chromatin immunoprecipitation assay, squamous epithelial cell, squamous cell carcinoma cell, PMID 24909994